Possible Homo sapiens genes, matched automatically to the figure's text: PTEN, ESR1, IGF1R, FOXO3, MYC, CDK6, CDK4, CDK2, BAD, BCL2, MCL1

Caption: An illustration of the PI3K mutant, ER+ breast cancer network. Attractor-preserving network reduction was applied to focus on the nodes most relevant to our analysis. Nodes are colored according to the signaling pathway that they participate in. Edges ending with an arrow represent positive regulation while edges ending with a hollow diamond represent negative regulation. See more details in Supplementary Material section .
Paper: Target Control in Logical Models Using the Domain of Influence of Nodes. Gang Yang, et al. Front Physiol. 2018;9:454. PMC5951947, F4
Pathway figure: An illustration of the PI3K mutant, ER+ breast cancer network
